Automatic matches of the figure's words to Homo sapiens gene names (unchecked): TLR4, IRF6, NFKB1, ATP8A2, APRT, MFAP1, WDTC1, TET2, PRKAA1, PRKAA2, PRKAB1, PRKAB2, PRKAG1, PRKAG2, PRKAG3

Caption: Main mechanisms regulating TET2. Cellular levels of TET2 are regulated by two major pathways: Toll-like receptor (TLR) and AMP-activated kinase (AMPK) signaling. Activation of TLRs by their ligands, such as LPS, triggers NF-κB signaling, leading to enhanced transcription of the TET2 gene. AMPK, activated when energy levels are low, phosphorylates TET2, which results in its stabilization. LPS, lipopolysaccharide; TET2, ten–eleven translocation 2
Paper: TET2 in epigenetic control of immune cells: Implications for inflammatory responses and age-related pathologies. Tomasz Obrebski, et al. J Biol Chem. 2026 Mar;302(3). PMC12972976, F3
Pathway figure: Main mechanisms regulating TET2
